2-methyl-4-hydroxyquinoline (cpd33127) in ModelSEED biochemistry

formula C10H9NO, charge 0, mass 159.187; SMILES Cc1cc(=O)c2ccccc2[nH]1; InChIKey NWINIEGDLHHNLH-UHFFFAOYSA-N

Synonyms: 4-hydroxy-2-methylquinoline

MetaCyc CPD-15907

Formed in:
- 2 H+ + 2 Malonyl-CoA + Anthranilyl-CoA => 3 CoA + 3 CO2 + 2-methyl-4-hydroxyquinoline (rxn40985)
Consumed in:
- Farnesyldiphosphate + 2-methyl-4-hydroxyquinoline => PPi + Aurachin D (rxn47259)